Organism: Bromheadia finlaysoniana (Orchid)

Member: Chalcone synthase 3, gene CHS3, UniProt O23729, EC 2.3.1.74
  (E)-4-coumaroyl-CoA + 3 malonyl-CoA + 3 H(+) = 2',4,4',6'-tetrahydroxychalcone + 3 CO2 + 4 CoA [RHEA:11128]
Member: Chalcone synthase 4, gene CHS4, UniProt O23730, EC 2.3.1.74
  (E)-4-coumaroyl-CoA + 3 malonyl-CoA + 3 H(+) = 2',4,4',6'-tetrahydroxychalcone + 3 CO2 + 4 CoA [RHEA:11128]
Member: Chalcone synthase 8, gene CHS8, UniProt O23731, EC 2.3.1.74
  (E)-4-coumaroyl-CoA + 3 malonyl-CoA + 3 H(+) = 2',4,4',6'-tetrahydroxychalcone + 3 CO2 + 4 CoA [RHEA:11128]

Pathway: flavonoid biosynthesis (secondary metabolite biosynthesis) in Bromheadia finlaysoniana (Orchid).
